ALDH2 (Homo sapiens): relations recorded in Recon X
Pathway Commons derived these pairs by rule from the database's reactions. Any PMIDs belong to those reactions, and may not test the pair.

ALDH2 catalyses a step that follows the step catalysed by ABCD1 [PMID 9866202, 10521434, 14598172, 16489927]; ACAA1 [PMID 3597357, 4062874, 10453733, 10502673, 11047755]; ACAA2 [PMID 3597357, 4062874, 10453733, 10502673, 11047755, 12654921 and 2 more]; ACADM [PMID 12654921, 20195903, 20490924]; ACO1 [PMID 9866202, 10419470, 10521434, 16489927, 17244191, 17244192]; ACO2 [PMID 9866202, 10419470, 10521434, 16489927, 17244191, 17244192]; ACSL1 [PMID 9784915, 9799565, 9862787, 11368003]; ACSL3 [PMID 9784915, 9799565, 9862787, 11368003]; ACSL4 [PMID 9784915, 9799565, 9862787, 11368003]; ACSL5 [PMID 9784915, 9799565, 9862787, 11368003]; ADHFE1 [PMID 9799565, 9862787, 10336614, 11306106, 11368003]; ALDH1A3 [PMID 2396980, 3578517, 9160046, 15843442]; ALDH3A1 [PMID 2396980, 3578517, 9160046, 15843442]; ALDH3B1 [PMID 2396980, 3578517, 9160046, 15843442]; ALDH3B2 [PMID 2396980, 3578517, 9160046, 15843442]; CFAP410 [PMID 340460, 2115809, 2923620, 3338458, 8401296, 8549872 and 7 more]; COX4I1 [PMID 10453733, 10869362, 11047755, 12241082]; COX4I2 [PMID 10453733, 10869362, 11047755, 12241082]; COX5A [PMID 10453733, 10869362, 11047755, 12241082]; COX5B [PMID 10453733, 10869362, 11047755, 12241082]; COX6A1 [PMID 10453733, 10869362, 11047755, 12241082]; COX6A2 [PMID 10453733, 10869362, 11047755, 12241082]; COX6B1 [PMID 10453733, 10869362, 11047755, 12241082]; COX6B2 [PMID 10453733, 10869362, 11047755, 12241082]; COX6C [PMID 10453733, 10869362, 11047755, 12241082].
ALDH2 catalyses a step that follows the step catalysed by COX7A1 [PMID 10453733, 10869362, 11047755, 12241082]; COX7A2 [PMID 10453733, 10869362, 11047755, 12241082]; COX7A2L [PMID 10453733, 10869362, 11047755, 12241082]; COX7B [PMID 10453733, 10869362, 11047755, 12241082]; COX7B2 [PMID 10453733, 10869362, 11047755, 12241082]; COX7C [PMID 10453733, 10869362, 11047755, 12241082]; COX8A [PMID 10453733, 10869362, 11047755, 12241082]; COX8C [PMID 10453733, 10869362, 11047755, 12241082]; CROT [PMID 4452359, 6137188, 7567999, 7834997, 8962082, 11750882]; CYC1 [PMID 10453733, 11047755]; CYP27A1 [PMID 1591235, 9660774]; DHODH [PMID 9693067, 10453733, 10727948, 11047755]; DHRS4 [PMID 8847485, 9799565, 9862787, 11368003]; ECHS1 [PMID 12654921, 20195903, 20490924]; ECI1 [PMID 7775433, 11356164, 12654921]; ECI2 [PMID 7775433, 11356164, 12654921]; ENTPD1 [PMID 3081514, 10453733, 11047755]; ENTPD3 [PMID 3081514, 10453733, 11047755]; ENTPD8 [PMID 3081514, 10453733, 11047755]; ETFDH [PMID 10444348, 10453733, 11047755, 12049629]; FASN [PMID 5487878, 6338006, 6379302, 8155713, 9538213, 11182138]; GPT [PMID 9866202, 10521434, 16489927]; GPT2 [PMID 9866202, 10521434, 16489927]; HADH [PMID 12654921, 20195903, 20490924]; HADHB [PMID 3597357, 4062874, 10453733, 10502673, 11047755].
ALDH2 catalyses a step that follows the step catalysed by IDH1 [PMID 9866202, 10521434, 16489927]; IDH2 [PMID 8187868, 9866202, 10521434, 12234803, 16489927]; IREB2 [PMID 9866202, 10419470, 10521434, 16489927, 17244191, 17244192]; LEFTY1 [PMID 3597357, 9214289, 10453733, 11047755]; MARK1 [PMID 340460, 2115809, 2923620, 3338458, 8401296, 8549872 and 7 more]; MECR [PMID 4452359, 6137188, 7567999, 7834997, 8962082, 11750882]; MYO5B [PMID 3597357, 4062874, 10453733, 10502673, 11047755]; NDUFA1 [PMID 7180843, 10453733, 11047755, 19185523, 19185524]; NDUFA10 [PMID 7180843, 10453733, 11047755, 19185523, 19185524]; NDUFA11 [PMID 7180843, 10453733, 11047755, 19185523, 19185524]; NDUFA12 [PMID 7180843, 10453733, 11047755, 19185523, 19185524]; NDUFA13 [PMID 7180843, 10453733, 11047755, 19185523, 19185524]; NDUFA2 [PMID 7180843, 10453733, 11047755, 19185523, 19185524]; NDUFA3 [PMID 7180843, 10453733, 11047755, 19185523, 19185524]; NDUFA4 [PMID 7180843, 10453733, 11047755, 19185523, 19185524]; NDUFA5 [PMID 7180843, 10453733, 11047755, 19185523, 19185524]; NDUFA6 [PMID 7180843, 10453733, 11047755, 19185523, 19185524]; NDUFA7 [PMID 7180843, 10453733, 11047755, 19185523, 19185524]; NDUFA8 [PMID 7180843, 10453733, 11047755, 19185523, 19185524]; NDUFA9 [PMID 7180843, 10453733, 11047755, 19185523, 19185524]; NDUFAB1 [PMID 7180843, 10453733, 11047755, 19185523, 19185524]; NDUFB1 [PMID 7180843, 10453733, 11047755, 19185523, 19185524]; NDUFB10 [PMID 7180843, 10453733, 11047755, 19185523, 19185524]; NDUFB2 [PMID 7180843, 10453733, 11047755, 19185523, 19185524]; NDUFB3 [PMID 7180843, 10453733, 11047755, 19185523, 19185524].
ALDH2 catalyses a step that follows the step catalysed by NDUFB4 [PMID 7180843, 10453733, 11047755, 19185523, 19185524]; NDUFB5 [PMID 7180843, 10453733, 11047755, 19185523, 19185524]; NDUFB6 [PMID 7180843, 10453733, 11047755, 19185523, 19185524]; NDUFB7 [PMID 7180843, 10453733, 11047755, 19185523, 19185524]; NDUFB8 [PMID 7180843, 10453733, 11047755, 19185523, 19185524]; NDUFB9 [PMID 7180843, 10453733, 11047755, 19185523, 19185524]; NDUFC1 [PMID 7180843, 10453733, 11047755, 19185523, 19185524]; NDUFC2 [PMID 7180843, 10453733, 11047755, 19185523, 19185524]; NDUFS1 [PMID 7180843, 10453733, 11047755, 19185523, 19185524]; NDUFS2 [PMID 7180843, 10453733, 11047755, 19185523, 19185524]; NDUFS3 [PMID 7180843, 10453733, 11047755, 19185523, 19185524]; NDUFS4 [PMID 7180843, 10453733, 11047755, 19185523, 19185524]; NDUFS5 [PMID 7180843, 10453733, 11047755, 19185523, 19185524]; NDUFS6 [PMID 7180843, 10453733, 11047755, 19185523, 19185524]; NDUFS7 [PMID 7180843, 10453733, 11047755, 19185523, 19185524]; NDUFS8 [PMID 7180843, 10453733, 11047755, 19185523, 19185524]; NDUFV1 [PMID 7180843, 10453733, 11047755, 19185523, 19185524]; NDUFV2 [PMID 7180843, 10453733, 11047755, 19185523, 19185524]; NDUFV3 [PMID 7180843, 10453733, 11047755, 19185523, 19185524]; PANK1 [PMID 1121274, 1679347, 3194209, 6378901, 8241273, 12654921]; PANK2 [PMID 1121274, 1679347, 3194209, 6378901, 8241273, 12654921]; PANK3 [PMID 1121274, 1679347, 3194209, 6378901, 8241273, 12654921]; PANK4 [PMID 1121274, 1679347, 3194209, 6378901, 8241273, 12654921]; PECR [PMID 4452359, 6137188, 7567999, 7834997, 8962082, 11750882]; PFKL [PMID 340460, 2115809, 2923620, 3338458, 8401296, 8549872 and 7 more].
ALDH2 catalyses a step that follows the step catalysed by PFKM [PMID 340460, 2115809, 2923620, 3338458, 8401296, 8549872 and 7 more]; PFKP [PMID 340460, 2115809, 2923620, 3338458, 8401296, 8549872 and 7 more]; PYCR1 [PMID 3597357, 9214289, 10453733, 11047755]; PYCR2 [PMID 3597357, 9214289, 10453733, 11047755]; PYCR3 [PMID 3597357, 9214289, 10453733, 11047755]; QDPR [PMID 9866202, 10521434, 15263083, 16489927, 16511074]; SLC25A21 [PMID 2160277, 11083877]; TUBA8 [PMID 7775433, 11356164, 12654921]; TUSC3 [PMID 7180843, 10453733, 11047755, 19185523, 19185524]; UQCR10 [PMID 10453733, 11047755]; UQCR11 [PMID 10453733, 11047755]; UQCRB [PMID 10453733, 11047755]; UQCRC1 [PMID 10453733, 11047755]; UQCRC2 [PMID 10453733, 11047755]; UQCRFS1 [PMID 10453733, 11047755]; UQCRH [PMID 10453733, 11047755]; UQCRQ [PMID 10453733, 11047755].
ALDH2 catalyses a step that precedes the step catalysed by ABAT [PMID 15304357]; ABCD1 [PMID 9866202, 10521434, 14598172, 16489927]; ACAA1 [PMID 3597357, 4062874, 10453733, 10502673, 11047755]; ACAA2 [PMID 3597357, 4062874, 10453733, 10502673, 11047755, 12654921 and 2 more]; ACADM [PMID 1730577, 1912723, 7318031, 12654921, 20195903, 20490924]; ACO1 [PMID 9866202, 10419470, 10521434, 16489927, 17244191, 17244192]; ACO2 [PMID 9866202, 10419470, 10521434, 16489927, 17244191, 17244192]; ACSL1 [PMID 9784915, 9799565, 9862787, 11368003]; ACSL3 [PMID 9784915, 9799565, 9862787, 11368003]; ACSL4 [PMID 9784915, 9799565, 9862787, 11368003]; ACSL5 [PMID 9784915, 9799565, 9862787, 11368003]; ACSS1 [PMID 18196, 4065146, 4326157, 10631996, 11150295, 16788062 and 6 more]; ADHFE1 [PMID 9799565, 9862787, 11368003]; CANT1 [PMID 12234496, 12600208, 15652174, 16752921, 17095758]; CFAP410 [PMID 340460, 2115809, 2923620, 3338458, 8401296, 8549872 and 7 more]; COX4I1 [PMID 10453733, 10869362, 11047755, 12241082]; COX4I2 [PMID 10453733, 10869362, 11047755, 12241082]; COX5A [PMID 10453733, 10869362, 11047755, 12241082]; COX5B [PMID 10453733, 10869362, 11047755, 12241082]; COX6A1 [PMID 10453733, 10869362, 11047755, 12241082]; COX6A2 [PMID 10453733, 10869362, 11047755, 12241082]; COX6B1 [PMID 10453733, 10869362, 11047755, 12241082]; COX6B2 [PMID 10453733, 10869362, 11047755, 12241082]; COX6C [PMID 10453733, 10869362, 11047755, 12241082]; COX7A1 [PMID 10453733, 10869362, 11047755, 12241082].
ALDH2 catalyses a step that precedes the step catalysed by COX7A2 [PMID 10453733, 10869362, 11047755, 12241082]; COX7A2L [PMID 10453733, 10869362, 11047755, 12241082]; COX7B [PMID 10453733, 10869362, 11047755, 12241082]; COX7B2 [PMID 10453733, 10869362, 11047755, 12241082]; COX7C [PMID 10453733, 10869362, 11047755, 12241082]; COX8A [PMID 10453733, 10869362, 11047755, 12241082]; COX8C [PMID 10453733, 10869362, 11047755, 12241082]; CROT [PMID 4452359, 6137188, 7567999, 7834997, 8962082, 11750882]; CYC1 [PMID 10453733, 11047755]; CYP27A1 [PMID 1591235, 9660774]; DHODH [PMID 9693067, 10453733, 10727948, 11047755]; DHRS4 [PMID 8847485, 9799565, 9862787, 11368003]; ECHS1 [PMID 1730577, 1912723, 7318031, 12654921, 20195903, 20490924]; ECI1 [PMID 7775433, 11356164, 12654921]; ECI2 [PMID 7775433, 11356164, 12654921]; ENTPD1 [PMID 3081514, 10453733, 11047755]; ENTPD3 [PMID 3081514, 10453733, 11047755]; ENTPD8 [PMID 3081514, 10453733, 11047755]; ETFDH [PMID 10444348, 10453733, 11047755, 12049629]; FASN [PMID 5487878, 6338006, 6379302, 8155713, 9538213, 11182138]; GPT [PMID 9866202, 10521434, 16489927]; GPT2 [PMID 9866202, 10521434, 16489927]; HADH [PMID 12654921, 20195903, 20490924]; HADHB [PMID 3597357, 4062874, 10453733, 10502673, 11047755]; IDH1 [PMID 9866202, 10521434, 16489927].
ALDH2 catalyses a step that precedes the step catalysed by IDH2 [PMID 8187868, 9866202, 10521434, 12234803, 16489927]; IDH3A [PMID 9866202, 10521434, 10601238, 14555658, 16489927]; IDH3B [PMID 9866202, 10521434, 10601238, 14555658, 16489927]; IDH3G [PMID 9866202, 10521434, 10601238, 14555658, 16489927]; IREB2 [PMID 9866202, 10419470, 10521434, 16489927, 17244191, 17244192]; LDHA [PMID 2296157, 6487654, 9927705, 15987839]; LEFTY1 [PMID 3597357, 9214289, 10453733, 11047755]; MARK1 [PMID 340460, 2115809, 2923620, 3338458, 8401296, 8549872 and 7 more]; MECR [PMID 4452359, 6137188, 7567999, 7834997, 8962082, 11750882]; MYO5B [PMID 3597357, 4062874, 10453733, 10502673, 11047755]; NDUFA1 [PMID 7180843, 10453733, 11047755, 19185523, 19185524]; NDUFA10 [PMID 7180843, 10453733, 11047755, 19185523, 19185524]; NDUFA11 [PMID 7180843, 10453733, 11047755, 19185523, 19185524]; NDUFA12 [PMID 7180843, 10453733, 11047755, 19185523, 19185524]; NDUFA13 [PMID 7180843, 10453733, 11047755, 19185523, 19185524]; NDUFA2 [PMID 7180843, 10453733, 11047755, 19185523, 19185524]; NDUFA3 [PMID 7180843, 10453733, 11047755, 19185523, 19185524]; NDUFA4 [PMID 7180843, 10453733, 11047755, 19185523, 19185524]; NDUFA5 [PMID 7180843, 10453733, 11047755, 19185523, 19185524]; NDUFA6 [PMID 7180843, 10453733, 11047755, 19185523, 19185524]; NDUFA7 [PMID 7180843, 10453733, 11047755, 19185523, 19185524]; NDUFA8 [PMID 7180843, 10453733, 11047755, 19185523, 19185524]; NDUFA9 [PMID 7180843, 10453733, 11047755, 19185523, 19185524]; NDUFAB1 [PMID 7180843, 10453733, 11047755, 19185523, 19185524]; NDUFB1 [PMID 7180843, 10453733, 11047755, 19185523, 19185524].
ALDH2 catalyses a step that precedes the step catalysed by NDUFB10 [PMID 7180843, 10453733, 11047755, 19185523, 19185524]; NDUFB2 [PMID 7180843, 10453733, 11047755, 19185523, 19185524]; NDUFB3 [PMID 7180843, 10453733, 11047755, 19185523, 19185524]; NDUFB4 [PMID 7180843, 10453733, 11047755, 19185523, 19185524]; NDUFB5 [PMID 7180843, 10453733, 11047755, 19185523, 19185524]; NDUFB6 [PMID 7180843, 10453733, 11047755, 19185523, 19185524]; NDUFB7 [PMID 7180843, 10453733, 11047755, 19185523, 19185524]; NDUFB8 [PMID 7180843, 10453733, 11047755, 19185523, 19185524]; NDUFB9 [PMID 7180843, 10453733, 11047755, 19185523, 19185524]; NDUFC1 [PMID 7180843, 10453733, 11047755, 19185523, 19185524]; NDUFC2 [PMID 7180843, 10453733, 11047755, 19185523, 19185524]; NDUFS1 [PMID 7180843, 10453733, 11047755, 19185523, 19185524]; NDUFS2 [PMID 7180843, 10453733, 11047755, 19185523, 19185524]; NDUFS3 [PMID 7180843, 10453733, 11047755, 19185523, 19185524]; NDUFS4 [PMID 7180843, 10453733, 11047755, 19185523, 19185524]; NDUFS5 [PMID 7180843, 10453733, 11047755, 19185523, 19185524]; NDUFS6 [PMID 7180843, 10453733, 11047755, 19185523, 19185524]; NDUFS7 [PMID 7180843, 10453733, 11047755, 19185523, 19185524]; NDUFS8 [PMID 7180843, 10453733, 11047755, 19185523, 19185524]; NDUFV1 [PMID 7180843, 10453733, 11047755, 19185523, 19185524]; NDUFV2 [PMID 7180843, 10453733, 11047755, 19185523, 19185524]; NDUFV3 [PMID 7180843, 10453733, 11047755, 19185523, 19185524]; PANK1 [PMID 1121274, 1679347, 3194209, 6378901, 8241273, 12654921]; PANK2 [PMID 1121274, 1679347, 3194209, 6378901, 8241273, 12654921]; PANK3 [PMID 1121274, 1679347, 3194209, 6378901, 8241273, 12654921].
ALDH2 catalyses a step that precedes the step catalysed by PANK4 [PMID 1121274, 1679347, 3194209, 6378901, 8241273, 12654921]; PECR [PMID 4452359, 6137188, 7567999, 7834997, 8962082, 11750882]; PFKL [PMID 340460, 2115809, 2923620, 3338458, 8401296, 8549872 and 7 more]; PFKM [PMID 340460, 2115809, 2923620, 3338458, 8401296, 8549872 and 7 more]; PFKP [PMID 340460, 2115809, 2923620, 3338458, 8401296, 8549872 and 7 more]; PYCR1 [PMID 3597357, 9214289, 10453733, 11047755]; PYCR2 [PMID 3597357, 9214289, 10453733, 11047755]; PYCR3 [PMID 3597357, 9214289, 10453733, 11047755]; QDPR [PMID 9866202, 10521434, 15263083, 16489927, 16511074]; SLC25A21 [PMID 2160277, 11083877]; TUBA8 [PMID 7775433, 11356164, 12654921]; TUSC3 [PMID 7180843, 10453733, 11047755, 19185523, 19185524]; UQCR10 [PMID 10453733, 11047755]; UQCR11 [PMID 10453733, 11047755]; UQCRB [PMID 10453733, 11047755]; UQCRC1 [PMID 10453733, 11047755]; UQCRC2 [PMID 10453733, 11047755]; UQCRFS1 [PMID 10453733, 11047755]; UQCRH [PMID 10453733, 11047755]; UQCRQ [PMID 10453733, 11047755].
ALDH2 controls consumption of (5-hydroxyindol-3-yl)acetaldehyde [PMID 3526948, 8778744, 11306106, 17010132]; (R)-lactaldehyde [PMID 2296157, 6487654, 15987839]; (S)-lactaldehyde [PMID 2296157, 6487654, 15987839]; 20-oxoleukotriene B4(1-) [PMID 9799565, 9862787, 11368003]; 3-aminopropanal; 3alpha,7alpha,12alpha-trihydroxy-5beta-cholestan-26-oic acid [PMID 1591235]; 3alpha,7alpha-dihydroxy-5beta-cholestan-26-al [PMID 8155713, 9538213, 11182138]; 3alpha,7alpha-dihydroxy-5beta-cholestan-26-oic acid [PMID 8155713, 9538213, 11182138]; 4-acetamidobutanal [PMID 10631996]; D-glucurono-6,3-lactone [PMID 3779687]; IDP(3-) [PMID 15652174, 16752921, 17095758]; ITP(3-) [PMID 15652174, 16752921, 17095758]; L-2-aminoadipate(1-) [PMID 2160277]; L-allysine [PMID 2160277]; acetaldehyde [PMID 18196, 4065146, 8512495, 8850269, 9273829, 10631996 and 17 more]; acetoacetyl-[acp] [PMID 4452359, 6137188, 7567999, 7834997, 8962082, 11750882]; decanoyl-CoA(4-) [PMID 12654921]; ferricytochrome c [PMID 10453733, 11047755]; glycolaldehyde [PMID 9038835, 11434452]; imidazole-4-acetaldehyde [PMID 2071588]; indol-3-ylacetaldehyde [PMID 6377948, 18983992, 18983993]; isocitrate(3-) [PMID 9866202, 10521434, 16489927]; oxalatosuccinate(3-) [PMID 9866202, 10521434, 16489927]; perillyl aldehyde; trans-dec-2-enoyl-CoA(4-) [PMID 12654921].
ALDH2 controls consumption of ubiquinol-10 [PMID 10453733, 11047755].
ALDH2 controls production of (5-hydroxyindol-3-yl)acetic acid [PMID 8778744, 11306106, 17010132]; (R)-lactate [PMID 2296157, 6487654, 15987839]; (S)-lactate [PMID 2296157, 6487654, 15987839]; 20-oxoleukotriene B4(1-) [PMID 9799565, 9862787, 11368003]; 3alpha,7alpha,12alpha-trihydroxy-5beta-cholestan-26-oic acid [PMID 1591235]; 3alpha,7alpha-dihydroxy-5beta-cholestan-26-al [PMID 8155713, 9538213, 11182138]; 3alpha,7alpha-dihydroxy-5beta-cholestan-26-oic acid [PMID 8155713, 9538213, 11182138]; 4-acetamidobutanoate [PMID 10631996]; D-glucarate(2-) [PMID 3779687]; IDP(3-) [PMID 15652174, 16752921, 17095758]; ITP(3-) [PMID 15652174, 16752921, 17095758]; L-2-aminoadipate(1-) [PMID 2160277]; L-allysine [PMID 2160277]; acetate [PMID 18196, 4065146, 10631996, 18983992, 18983993, 19382904 and 2 more]; acetoacetyl-[acp] [PMID 4452359, 6137188, 7567999, 7834997, 8962082, 11750882]; beta-alanine; coenzyme Q10 [PMID 10453733, 11047755]; decanoyl-CoA(4-) [PMID 12654921]; ferrocytochrome c [PMID 10453733, 11047755]; glycolate [PMID 9038835, 11434452]; imidazol-4-ylacetate [PMID 2071588]; indole-3-acetate [PMID 6377948, 18983992, 18983993]; isocitrate(3-) [PMID 9866202, 10521434, 16489927]; oxalatosuccinate(3-) [PMID 9866202, 10521434, 16489927]; perillic acid.
ALDH2 controls production of trans-dec-2-enoyl-CoA(4-) [PMID 12654921].